Curated chemical-gene interactions, Comparative Toxicogenomics Database
Organism: organism not stated

Interactions in context:
- the compound binds to and results in decreased activity of HTR2A protein (PMID 10764922)

Compound: Metergoline (MeSH D008711)
